Kinetic measurements of one enzymatic reaction
Enterococcus faecalis: UDP-N-acetylmuramoyl-L-alanine---D-glutamate ligase (EC 6.3.2.9), murD (O07108). Source: Comparison of the D-glutamate-adding enzymes from selected gram-positive and gram-negative bacteria (PMID 10464212).
  - forward direction; recombinant; pH 8, 24 °C; Vmax 0.0005476 ± 6.078e-05 mol s^-1 g^-1, concentration(D-Glutamate) 0 to 0.005 M, Km(ATP) 4.4e-05 ± 5e-06 M, concentration(ATP) 0 to 0.001 M, Km(D-Glutamate) 0.000121 ± 1e-05 M, Km(UDP-N-acetylmuramoyl-L-alanine) 3.8e-05 ± 4e-06 M, concentration(UDP-N-acetylmuramoyl-L-alanine) 0 to 0.002 M
  - forward direction; pH 8, 24 °C; concentration(ATP) 0 to 0.001 M, Km(UDP-N-acetylmuramoyl-L-alanine) 3.6e-05 ± 7e-06 M, Km(ATP) 4.7e-05 ± 4e-06 M, concentration(D-Glutamate) 0 to 0.005 M, Km(D-Glutamate) 0.000118 ± 1.4e-05 M, Vmax 0.000497 ± 9.89e-05 mol s^-1 g^-1, concentration(UDP-N-acetylmuramoyl-L-alanine) 0 to 0.002 M
  - forward direction; inhibited by [1(6-uridine diphospho)hexanamido](2,4-dicarboxybutyl)phosphinate
Escherichia coli: UDP-N-acetylmuramoyl-L-alanine---D-glutamate ligase (EC 6.3.2.9), murD (P14900). Source: Comparison of the D-glutamate-adding enzymes from selected gram-positive and gram-negative bacteria (PMID 10464212).
  - forward direction; recombinant; pH 8, 24 °C; concentration(UDP-N-acetylmuramoyl-L-alanine) 0 to 0.0002 M, Km(D-Glutamate) 2.7e-05 ± 1.2e-05 M, Vmax 9.942e-05 ± 4.95e-06 mol s^-1 g^-1, concentration(D-Glutamate) 0 to 0.002 M, Km(UDP-N-acetylmuramoyl-L-alanine) 5e-06 ± 2e-06 M, Km(ATP) 0.000154 ± 2.3e-05 M, concentration(ATP) 0 to 0.001 M
  - forward direction; pH 8, 24 °C; Km(D-Glutamate) 4.2e-05 ± 1.1e-05 M, Vmax 7.972e-05 ± 7.05e-06 mol s^-1 g^-1, Km(ATP) 0.000135 ± 3.3e-05 M, concentration(UDP-N-acetylmuramoyl-L-alanine) 0 to 0.0002 M, concentration(D-Glutamate) 0 to 0.002 M, Km(UDP-N-acetylmuramoyl-L-alanine) 7e-06 ± 3e-06 M, concentration(ATP) 0 to 0.001 M
  - forward direction; inhibited by [1(6-uridine diphospho)hexanamido](2,4-dicarboxybutyl)phosphinate; IC50([1(6-uridine diphospho)hexanamido](2,4-dicarboxybutyl)phosphinate) 1.7e-06 M, concentration(UDP-N-acetylmuramoyl-L-alanine) 0 to 0.0003 M
  - forward direction; inhibited by [1(6-uridine diphospho)hexanamido](2,4-dicarboxybutyl)phosphinate; IC50([1(6-uridine diphospho)hexanamido](2,4-dicarboxybutyl)phosphinate) 2.1e-06 M, concentration(UDP-N-acetylmuramoyl-L-alanine) 0 to 0.0003 M
Escherichia coli: UDP-N-acetylmuramoyl-L-alanine---D-glutamate ligase (EC 6.3.2.9), murD (P14900). Source: Role of the ortholog and paralog amino acid invariants in the active site of the UDP-MurNAc-L-alanine:D-glutamate ligase (MurD) (PMID 10493791).
  - forward direction; cofactor Mg2+; recombinant; pH 9.4, 37 °C; kcat/Km(D-Glutamate) 1.05e+05 M^-1 s^-1, kcat 6.717 s^-1, Km(ATP) 5.7e-05 M, concentration(Mg2+) 0.005 M, Km(D-Glutamate) 6.4e-05 M, kcat/Km(UDP-N-acetylmuramoyl-L-alanine) 1.343e+06 M^-1 s^-1, kcat/Km(ATP) 1.178e+05 M^-1 s^-1, Km(UDP-N-acetylmuramoyl-L-alanine) 5e-06 M
  - forward direction; cofactor Mg2+
Escherichia coli: UDP-N-acetylmuramoyl-L-alanine---D-glutamate ligase (EC 6.3.2.9), murD (P14900). Source: Evidence of a functional requirement for a carbamoylated lysine residue in MurD, MurE and MurF synthetases as established by chemical rescue experiments (PMID 11722566).
  - forward direction; cofactor Mg2+; rate law Michaelis-Menten; recombinant; pH 9.4, 37 °C; concentration(D-Glutamate) 2.5e-05 M, concentration(UDP-N-acetylmuramoyl-L-alanine) 2.5e-05 M, Km(ATP) 6e-05 ± 6e-06 M, concentration(Mg2+) 0.005 M, kcat 6.667 ± 0.2833 s^-1
  - forward direction; cofactor Mg2+; rate law Michaelis-Menten; recombinant; pH 9.4, 37 °C; concentration(D-Glutamate) 2.5e-05 M, concentration(ATP) 0.005 M, concentration(Mg2+) 0.005 M, kcat 6.667 ± 0.2833 s^-1, Km(UDP-N-acetylmuramoyl-L-alanine) 5e-06 ± 2e-06 M
  - forward direction; cofactor Mg2+; rate law Michaelis-Menten; recombinant; pH 9.4, 37 °C; kcat 6.667 ± 0.2833 s^-1, Km(D-Glutamate) 7.2e-05 ± 2.3e-05 M, concentration(ATP) 0.005 M, concentration(Mg2+) 0.005 M, concentration(UDP-N-acetylmuramoyl-L-alanine) 2.5e-05 M
  - forward direction; inhibited by Formate; cofactor Mg2+; rate law Michaelis-Menten; recombinant; pH 9.4, 37 °C; Km(ATP) 0.000138 ± 1.6e-05 M, concentration(D-Glutamate) 2.5e-05 M, concentration(Mg2+) 0.005 M, concentration(UDP-N-acetylmuramoyl-L-alanine) 2.5e-05 M, concentration(Formate) 0.5 M, kcat 1.817 ± 0.1 s^-1
  - forward direction; inhibited by Formate; cofactor Mg2+; rate law Michaelis-Menten; recombinant; pH 9.4, 37 °C; concentration(Mg2+) 0.005 M, concentration(Formate) 0.5 M, kcat 1.817 ± 0.1 s^-1, Km(UDP-N-acetylmuramoyl-L-alanine) 5e-06 ± 2e-06 M, concentration(D-Glutamate) 2.5e-05 M, concentration(ATP) 0.005 M
  - forward direction; inhibited by Formate; cofactor Mg2+; rate law Michaelis-Menten; recombinant; pH 9.4, 37 °C; concentration(ATP) 0.005 M, Km(D-Glutamate) 4e-05 ± 4e-06 M, kcat 1.817 ± 0.1 s^-1, concentration(UDP-N-acetylmuramoyl-L-alanine) 2.5e-05 M, concentration(Formate) 0.5 M, concentration(Mg2+) 0.005 M
  - forward direction; inhibited by Acetate; cofactor Mg2+; rate law Michaelis-Menten; recombinant; pH 9.4, 37 °C; concentration(D-Glutamate) 2.5e-05 M, concentration(Acetate) 0.5 M, Km(ATP) 8.8e-05 ± 1.5e-05 M, concentration(Mg2+) 0.005 M, concentration(UDP-N-acetylmuramoyl-L-alanine) 2.5e-05 M, kcat 1.483 ± 0.1167 s^-1
  - forward direction; inhibited by Acetate; cofactor Mg2+; rate law Michaelis-Menten; recombinant; pH 9.4, 37 °C; Km(UDP-N-acetylmuramoyl-L-alanine) 5e-06 ± 2e-06 M, concentration(Mg2+) 0.005 M, kcat 1.483 ± 0.1167 s^-1, concentration(Acetate) 0.5 M, concentration(ATP) 0.005 M, concentration(D-Glutamate) 2.5e-05 M
  - forward direction; inhibited by Acetate; cofactor Mg2+; rate law Michaelis-Menten; recombinant; pH 9.4, 37 °C; concentration(Acetate) 0.5 M, concentration(ATP) 0.005 M, kcat 1.483 ± 0.1167 s^-1, concentration(UDP-N-acetylmuramoyl-L-alanine) 2.5e-05 M, concentration(Mg2+) 0.005 M, Km(D-Glutamate) 0.000132 ± 2.3e-05 M
  - forward direction; cofactor Mg2+
  - forward direction; activated by Acetate; cofactor Mg2+
  - forward direction; activated by Formate; cofactor Mg2+
Haemophilus influenzae: UDP-N-acetylmuramoyl-L-alanine---D-glutamate ligase (EC 6.3.2.9), murD (P45063). Source: Comparison of the D-glutamate-adding enzymes from selected gram-positive and gram-negative bacteria (PMID 10464212).
  - forward direction; pH 8, 24 °C; Km(ATP) 0.000102 ± 6e-06 M, concentration(D-Glutamate) 0 to 0.005 M, Vmax 0.0002185 ± 3.665e-05 mol s^-1 g^-1, concentration(ATP) 0 to 0.001 M, concentration(UDP-N-acetylmuramoyl-L-alanine) 0 to 0.002 M, Km(D-Glutamate) 0.000169 ± 2e-05 M, Km(UDP-N-acetylmuramoyl-L-alanine) 8e-06 ± 4e-06 M
  - forward direction; inhibited by [1(6-uridine diphospho)hexanamido](2,4-dicarboxybutyl)phosphinate
Staphylococcus aureus: UDP-N-acetylmuramoyl-L-alanine---D-glutamate ligase (EC 6.3.2.9), murD (P0A091). Source: Comparison of the D-glutamate-adding enzymes from selected gram-positive and gram-negative bacteria (PMID 10464212).
  - forward direction; recombinant; pH 8, 24 °C; Km(UDP-N-acetylmuramoyl-L-alanine) 0.000245 ± 2.9e-05 M, Vmax 0.0005298 ± 6.113e-05 mol s^-1 g^-1, concentration(ATP) 0 to 0.001 M, Km(ATP) 7.8e-05 ± 9e-06 M, concentration(UDP-N-acetylmuramoyl-L-alanine) 0 to 0.002 M, Km(D-Glutamate) 0.00066 ± 5.1e-05 M, concentration(D-Glutamate) 0 to 0.005 M
  - forward direction; pH 8, 24 °C; concentration(ATP) 0 to 0.001 M, Vmax 0.0005353 ± 6.06e-05 mol s^-1 g^-1, concentration(UDP-N-acetylmuramoyl-L-alanine) 0 to 0.002 M, Km(ATP) 8.4e-05 ± 1e-05 M, Km(D-Glutamate) 0.000534 ± 2.5e-05 M, concentration(D-Glutamate) 0 to 0.005 M, Km(UDP-N-acetylmuramoyl-L-alanine) 0.00029 ± 3.4e-05 M
  - forward direction; inhibited by [1(6-uridine diphospho)hexanamido](2,4-dicarboxybutyl)phosphinate

Reaction: ATP + D-Glutamate + UDP-N-acetylmuramoyl-L-alanine <-> ADP + Phosphate + UDP-N-acetylmuramoyl-L-alanyl-D-glutamate (SABIO-RK)